# 3,4-dihydroxy-9,10-secoandrosta-1,3,5(10)-triene-9,17-dione 4,5-dioxygenase
KEGG ortholog K16049
Symbol: hsaC
EC: 1.13.11.25

Reactions catalysed:
- 3,4-Dihydroxy-9,10-secoandrosta-1,3,5(10)-triene-9,17-dione + Oxygen <=> 3-Hydroxy-5,9,17-trioxo-4,5:9,10-disecoandrosta-1(10),2-dien-4-oate (R04597)

Pathways:
- Steroid degradation (map00984)
- Metabolic pathways (map01100)
- Microbial metabolism in diverse environments (map01120)
- Degradation of aromatic compounds (map01220)

Functional classification:
- Enzymes > 1. Oxidoreductases > 1.13  Acting on single donors with incorporation of molecular oxygen (oxygenases) > 1.13.11  With incorporation of two atoms of oxygen > 1.13.11.25  3,4-dihydroxy-9,10-secoandrosta-1,3,5(10)-triene-9,17-dione 4,5-dioxygenase

Genes in model organisms:
- Mycobacterium tuberculosis H37Rv: hsaC

Cross-references:
- COG: COG0346
- GO: 0047071

References:
- Van der Geize R et al. A gene cluster encoding cholesterol catabolism in a soil actinomycete provides insight into Mycobacterium tuberculosis survival in macrophages. Proc Natl Acad Sci U S A 104:1947-52 (2007) doi:10.1073/pnas.0605728104
- Ouellet H et al. Cholesterol catabolism as a therapeutic target in Mycobacterium tuberculosis. Trends Microbiol 19:530-9 (2011) doi:10.1016/j.tim.2011.07.009
- Yam KC et al. Studies of a ring-cleaving dioxygenase illuminate the role of cholesterol metabolism in the pathogenesis of Mycobacterium tuberculosis. PLoS Pathog 5:e1000344 (2009) doi:10.1371/journal.ppat.1000344
